A compound

Properties:
Formula: C21H23N2O3
Exact mass: 351.1709
Mol weight: 351.42

Reactions:
(19E)-Geissoschizine + NADP+ <=> this compound + NADPH (R03860, EC 1.3.1.36)
4,21-Dehydrocorynantheine aldehyde <=> this compound (R05824)
this compound <=> Cathenamine (R05846)
this compound <=> 19-epi-Cathenamine (R05873)

Pathways:
Indole alkaloid biosynthesis (map00901)
Biosynthesis of alkaloids derived from shikimate pathway (map01063)
Metabolic pathways (map01100)
Biosynthesis of secondary metabolites (map01110)

Modules:
Geissoschizine biosynthesis, tryptophan => geissoschizine (M00981)

Classification:
Phytochemical compounds > Alkaloids > Alkaloids derived from tryptophan and anthranilic acid > Indole alkaloids

The compound described above: 4,21-Dehydrogeissoschizine
KEGG compound C03677

Cross-references:
CAS: 73385-56-5
PubChem: 6452
NIKKAJI: J82.188H
